terpendole J (cpd33780) in ModelSEED biochemistry

formula C32H43NO5, charge 0, mass 521.695; SMILES CC(C)=CCOC(C)(C)[C@H]1O[C@H]2CC[C@]3(C)[C@@]4(C)c5[nH]c6ccccc6c5C[C@@H]4CC[C@@]3(O)C23OC3C1O; InChIKey GLVMTITYOKYZRQ-JZKQHWSLSA-N

MetaCyc CPD-17197

Formed in:
- DMAPP + terpendole I <=> PPi + terpendole J (rxn45382)
Consumed in:
- 2 DMAPP + terpendole J => 2 PPi + 20,21-diprenylterpendole J (rxn43218)
- O2 + Reduced flavin + terpendole J <=> 2 H2O + H+ + Flavin + terpendole C (rxn46572)